Candidate Homo sapiens genes, from OCR of the figure and alias matching: MCM8, DNA2, ZWILCH, GINS4, CKAP2, CSMD1, ELAVL4, CACNG8, DSCC1, CADM2, CCNA2, SHCBP1, CTSV, RBFOX1, GRID2, SHISA9, CLSPN, MAGI2, GLRA2, UNC13A, RACGAP1, STMN1, GRIA2, DEPDC1B, SCN8A, CNTNAP2, OPRK1, ANLN, GABBR2, MAPK10, RBL1, CADPS, IL1A, CDKN2B, E2F7, FOS, THY1, AR, KLK2, CDK6, NR4A3, STAT1, PRDM1, FOXC1, LIN28A, KRT5, KLF2, XPO5, HMGA2, LEFTY1, IGF2BP3

Caption: Core genes of PPI network.
Paper: MiR-942-3p as a Potential Prognostic Marker of Gastric Cancer Associated with AR and MAPK/ERK Signaling Pathway. Wenjia Liu, et al. Curr Issues Mol Biol. 2022 Sep;44(9):3835-3848. PMC9498168, F8
Pathway figure: MiR-942-3p as a Potential Prognostic Marker of Gastric Cancer Associated with AR and MAPK/ERK Signaling Pathway
